Organism: Homo sapiens
Source: PhosphoSitePlus regulatory sites

Modified sites with a known effect (1):
- Y270 phosphorylation: EQLSHSVySLSSYTP | function: sumoylation; molecular association, regulation; enzymatic activity, inhibited | protein binding: SUMO1 (induced); SUMO3 (induced) | note: alters substrate desumoylation | PMID 35186948

Protein: SENP1 (SUMO specific peptidase 1)
Protein type: DESUMOYLASE; EC 3.4.22.68; Nuclear receptor co-regulator; Protease; Sumo-specific protease
UniProt: Q9P0U3
